A drug group

Class:
* Cardiovascular agent

The drug group described above: Vinca alkaloid, vasodilator
KEGG drug group DG03055

Members:
* Vincamine  Vincamine (INN)  Vincamine hydrochloride  Vinburnine (INN)  Brovincamine  Brovincamine (INN)  Brovincamine fumarate (JAN)  » expand
